G-rich RNA sequence binding factor 1 (gene GRSF1, UniProt A0JNI7, BMDBP01653)

Organism: Bos taurus
Type: enzyme
General function: Involved in nucleic acid binding

Associated metabolites
trans-Aconitic acid